Ortholog: benzoate 4-monooxygenase
KEGG ortholog K07824
Symbol: CYP53A1
EC: 1.14.14.92

Reactions catalysed
- Benzoate + [Reduced NADPH---hemoprotein reductase] + Oxygen <=> 4-Hydroxybenzoate + [Oxidized NADPH---hemoprotein reductase] + H2O (R01295)

Pathways
- Benzoate degradation (map00362)
- Aminobenzoate degradation (map00627)
- Metabolic pathways (map01100)
- Microbial metabolism in diverse environments (map01120)
- Degradation of aromatic compounds (map01220)

Functional classification
- KEGG Orthology (KO) > Brite Hierarchies > Protein families: metabolism > Cytochrome P450
- Enzymes > 1. Oxidoreductases > 1.14  Acting on paired donors, with incorporation or reduction of molecular oxygen > 1.14.14  With reduced flavin or flavoprotein as one donor, and incorporation of one atom of oxygen into the other donor > 1.14.14.92  benzoate 4-monooxygenase
- Cytochrome P450 > Cytochrome P450, fungi type > CYP53 family

Cross-references
- GO: 0018664

References
- van Gorcom RF et al. Isolation and molecular characterisation of the benzoate-para-hydroxylase gene (bphA) of Aspergillus niger: a member of a new gene family of the cytochrome P450 superfamily. Mol Gen Genet 223:192-7 (1990) PMID:2250647
